Text mining of the figure suggests these Homo sapiens genes: PC, PPARA, SMAD3, SMAD2

Caption: Therapeutic strategies in NAFLD phosphatidylcholine (PC) (16:1/22:6) improve lipid metabolism and inflammation while hydroxytyrosol (HXT) and vitamin E (VitE) synergistically reduce oxidative stress, modulate immune responses, and suppress fibrosis. (A) Potential mechanisms by which PC (16:1/22:6) reduces NAFLD. PC (16:1/22:6) may increase PPARγ activity, suppressing the TLR-4/NF-κB signaling cascade and lowering pro-inflammatory cytokines such as IL-1β and TNF-α. Additionally, it can lower both circulating and hepatic free fatty acid levels by inhibiting SREBP-1c–driven lipogenesis. Furthermore, PC (16:1/22:6) promotes PPARα-mediated fatty acid β-oxidation in the liver, which helps counteract lipid peroxidation and mitigates hepatic injury. (B) The combined antioxidant treatment of HXT and VitE ameliorates paediatric NAFLD by targeting the core pathways of the disease. The therapy directly reduces oxidative stress, evidenced by the significant decrease in the DNA damage marker 8-OHdG and the lipid peroxidation product 4-HNE. Following this decrease in oxidative damage, the systemic inflammatory response is modulated, resulting in a significant rise in the anti-inflammatory cytokine IL-10 and a drop in the pro-inflammatory cytokine IL-6. Ultimately, these molecular changes are directly correlated with key clinical improvements: the rise in IL-10 and fall in oxidative stress are linked to improved blood lipid profiles (lower triglycerides, higher HDL-cholesterol), while the reduction in both IL-6 and 8-OHdG is associated with the amelioration of liver steatosis and IR. Thus, HXT and VitE work not merely as simple antioxidants but as modulators of the immune response, breaking the cycle of oxidative stress and inflammation that drives NAFLD progression. (C) HXT and VitE synergistically disrupt TGF-β-driven fibrotic signaling. Combined treatment with HXT and VitE counteracts TGF-β-induced ROS accumulation by hindering the nuclear translocation and activity of SMAD2/3 transcription factors. This suppression reduces the expression of downstream target genes, including COL1A1, COL3A1, NOX2, and TGF-β itself, thereby interrupting the self-perpetuating cycle of fibrosis
Paper: Precision nutrition for NAFLD: a mechanistic rationale for targeting the cytokine landscape. Amin Ullah, et al. Front Cell Dev Biol. 2026 Apr 01;14(NA). PMC13079653, F3
Pathway figure: Therapeutic strategies in NAFLD phosphatidylcholine (PC) (16:1/22:6) improve lipid metabolism and inflammation while hydroxytyrosol (HXT) and vitamin E (VitE) synergistically reduce oxidative stress, modulate immune responses, and suppress fibrosis
